# DUSP22
Organism: Homo sapiens
Modification: dephosphorylation
Protein name: Dual specificity protein phosphatase 22

Substrates and sites (the sources may list a subunit or partner of the modifying enzyme):
1. ESR1: Ser118 [DEPOD, SIGNOR; PMID 17384676]